Pathway figure: Diversifying Isoprenoid Platforms via Atypical Carbon Substrates and Non-model Microorganisms
Paper: Diversifying Isoprenoid Platforms via Atypical Carbon Substrates and Non-model Microorganisms. David N. Carruthers, et al. Front Microbiol. 2021;12:791089. PMC8677530, F3

Caption: An amalgamated and simplified depiction of relevant C1 metabolic pathways, namely the ribulose monophosphate (RuMP) cycle, the xylulose monophosphate (XuMP) cycle, the Calvin-Benson-Bassham (CBB) cycle, the serine cycle, reductive acetyl-CoA (Wood-Ljungdahl) cycle, and the reductive glycine pathway. Intracycle reactions and conversion of metabolites by glycolysis is not shown. Emphasis is placed on precursors for isoprenoid and central carbon metabolism, namely G3P, acetyl-CoA, and pyruvate. For clarity, only the enzymes involved in the initial C1 assimilation are listed. For simplicity, FALDH is the depicted enzyme for conversion of formaldehyde to formate and the canonical methanogenic reactions are omitted. 1,3BPG, 1,3-bisphosphoglyceric acid; 6PG, 6-phosphogluconate; DAS, dihydroxyacetone synthase; DHA, dihydroxyacetone; DHAP, dihydroxyacetone phosphate; F6BP, fructose 6-bisphosphate; F6P, fructose 6-phosphate; FALDH, formaldehyde dehydrogenase; FDH, formate dehydrogenase; FTL, formate-THF ligase; G3P, glyceraldehyde 3-phosphate; G6P, glucose 6-phosphate; H6P, hexulose 6-phosphate; HPS, hexulose-6-phosphate synthase; MDH, methanol dehydrogenase; MMO, methane monooxygenase; PEP, phosphoenolpyruvate; PGA, 3-phosphoglyceric acid; Ru5P, ribulose 5-phosphate; RuBisCO, ribulose 1,5-bisphosphate carboxylase-oxygenase; RuBP, ribulose bisphosphate; THF, tetrahydrofolate; Xu5P, xylulose 5-phosphate.
